EC 3.2.1.203: carboxymethylcellulase (BRENDA)

Protein in Bacillus velezensis: studied in [Kim 2016, Kim 2017, Duman 2016]
Natural substrates and products in Bacillus velezensis: (carboxymethyl)cellulose + H2O -> ? [Kim 2016, Kim 2017]
Substrates and products in Bacillus velezensis: (carboxymethyl)cellulose + H2O -> ? [Duman 2016]; filter paper + H2O -> ? [Duman 2016]; glucan + H2O -> ? (highest activity) [Duman 2016]; laminarin + H2O -> ? [Duman 2016]; no activity with 2-nitrophenyl beta -D-galactopyranoside [Duman 2016]
Metals and ions in Bacillus velezensis: Ca2+ (114.2% activity at 100 mM) [Duman 2016]; Cd2+ (114.2% activity at 100 mM) [Duman 2016]; Co2+ (319.1% activity at 100 mM) [Duman 2016]; K+ (148.4% activity at 100 mM) [Duman 2016]; Mg2+ (141.2% activity at 100 mM) [Duman 2016]; Na+ (103.1% activity at 100 mM) [Duman 2016]
Activators (+) in Bacillus velezensis: N-bromosuccinimide (114.27% activity at 10 mM) [Duman 2016]; TPCK (121.32% activity at 10 mM) [Duman 2016]
Inhibitors (-) in Bacillus velezensis: iodoacetic acid (30.33% residual activity at 10 mM) [Duman 2016]; phenyl glyoxylate (75.06% residual activity at 10 mM) [Duman 2016]; phenylmethylsulfonyl fluoride (35.54% residual activity at 10 mM) [Duman 2016]; TLCK (72.15% residual activity at 10 mM) [Duman 2016]; Woodward's reagent K (56.98% residual activity at 10 mM) [Duman 2016]
Specific activity in Bacillus velezensis: 10.39 µmol/min/mg (using (carboxymethyl)cellulose as substrate, at pH 7.0 and 50°C) [Duman 2016]; 13.13 µmol/min/mg (using filter paper as substrate, at pH 7.0 and 50°C) [Duman 2016]; 14.19 µmol/min/mg (using laminarin as substrate, at pH 7.0 and 50°C) [Duman 2016]; 14.89 µmol/min/mg (using glucan as substrate, at pH 7.0 and 50°C) [Duman 2016]
Source tissue in Bacillus velezensis: culture condition:maltose-grown cell [Kim 2016]; culture condition:rice bran-grown cell [Kim 2016]; culture condition:rice hull-grown cell [Kim 2016]
Subunits in Bacillus velezensis: x * 54890, calculated from amino acid sequence [Kim 2016]; x * 50000, SDS-PAGE [Duman 2016]
pH optimum in Bacillus velezensis: 5 [Duman 2016]
Temperature optimum in Bacillus velezensis: 45 °C [Duman 2016]
pH stability in Bacillus velezensis: 10 (after incubation at 4°C and pH 10 for 3 h the enzyme retains 82% of the original activity, while this is 74% for incubation at 50°C and pH 10 for 1 h) [Duman 2016]
Thermal stability in Bacillus velezensis: 55-65 °C (more than 90% of the original enzyme activity is maintained at temperatures ranging from 55 to 65°C after 45 min. Above 65°C, the enzyme activity is moderately lost with 65% remaining) [Duman 2016]
Cloning in Bacillus velezensis: expressed in Escherichia coli JM109 cells [Kim 2016, Kim 2017]
Purification in Bacillus velezensis: phenyl Sepharose column chromatography [Duman 2016]
Names used in Bacillus velezensis: CMCase [Kim 2016, Kim 2017, Duman 2016]

Protein in Thermoascus aurantiacus: studied in [Kawamori 1987]; eg1 (Q96UI5) [Srikrishnan 2012]
Substrates and products in Thermoascus aurantiacus: carboxymethyl cellulose + H2O -> carboxymethyl cellulose with endohydrolysed (1->4)-beta-D-glucosidic linkages [Srikrishnan 2012]
KM in Thermoascus aurantiacus: for carboxymethyl cellulose (Km value is 0.14 mg/ml, 0.17 mg/ml, 0.13 mg/ml, and 0.17 mg/ml for wild-type, mutant F16S, mutant Y95F and mutant F16S/Y95F, respectively) [Srikrishnan 2012]
kcat in Thermoascus aurantiacus: 1.95 s-1 for carboxymethyl cellulose (mutant F16S/Y95F, pH 5.0, 70°C) [Srikrishnan 2012]; 3.98 s-1 for carboxymethyl cellulose (wild-type, pH 5.0, 70°C) [Srikrishnan 2012]; 7.98 s-1 for carboxymethyl cellulose (mutant F16S, pH 5.0, 70°C) [Srikrishnan 2012]; 16.58 s-1 for carboxymethyl cellulose (mutant Y95F, pH 5.0, 70°C) [Srikrishnan 2012]
Expression in Thermoascus aurantiacus: up-regulated (expression is markedly induced by growth on amorphous polysaccharides such as alkali-treated bagasse and xylan) [Kawamori 1987]
Variants in Thermoascus aurantiacus: F16S (1.7fold increase in kcat and 1.5fold improvement in hydrolytic activity on cellulosic substrates, while maintaining thermostability) [Srikrishnan 2012]; F16S/Y95F (60% reduction in catalytic efficiency) [Srikrishnan 2012]; Y95F (4.0fold increase in kcat and 2.5fold improvement in hydrolytic activity on cellulosic substrates, while maintaining thermostability) [Srikrishnan 2012]
pH optimum in Thermoascus aurantiacus: 4.5 [Kawamori 1987]; 5 (wild-type and mutants F16S and Y95F) [Srikrishnan 2012]
Temperature optimum in Thermoascus aurantiacus: 70 °C [Kawamori 1987]; 70 °C (wild-type and mutants F16S and Y95F) [Srikrishnan 2012]
pH stability in Thermoascus aurantiacus: 3-7 (stable for 24 h) [Kawamori 1987]; 4-8 (wild-type and mutants F16S and Y95F) [Srikrishnan 2012]
Thermal stability in Thermoascus aurantiacus: 50 °C (24 h, stable) [Kawamori 1987]; 50 °C (wild-type and mutants F16S and Y95F, active for more than 12 h) [Srikrishnan 2012]; 70 °C (wild-type and mutants F16S and Y95F, 2 h, more than 80% residual activity) [Srikrishnan 2012]
Cloning in Thermoascus aurantiacus: expression in Pichia pastoris [Srikrishnan 2012]
Names used in Thermoascus aurantiacus: EG1 [Srikrishnan 2012]

Protein in Alicyclobacillus acidocaldarius: ATCC27009 [Morana 2008]
Natural substrates and products in Alicyclobacillus acidocaldarius: (carboxymethyl)cellulose + H2O -> (carboxymethyl)cellulose with endohydrolysed (1->4)-beta-D-glucosidic linkages (specific substrate) [Morana 2008]
Substrates and products in Alicyclobacillus acidocaldarius: carboxymethylcellulose + H2O -> ? (enzyme is specific for carboxymethylcellulose) [Morana 2008]; remazol brilliant blue R-carboxymethylcellulose + H2O -> ? [Morana 2008]
Localisation in Alicyclobacillus acidocaldarius: cell membrane [Morana 2008]
Post-translational modification in Alicyclobacillus acidocaldarius: glycoprotein [Morana 2008]
Subunits in Alicyclobacillus acidocaldarius: monomer [Morana 2008]; monomer (1 * 56200, SDS-PAGE) [Morana 2008]
Molecular weight in Alicyclobacillus acidocaldarius: 55000 Da (SDS-PAGE) [Morana 2008]; 56200 Da (calculated) [Morana 2008]
pH optimum in Alicyclobacillus acidocaldarius: 4 [Morana 2008]
Temperature optimum in Alicyclobacillus acidocaldarius: 65 °C [Morana 2008]
Thermal stability in Alicyclobacillus acidocaldarius: relatively thermostable [Morana 2008]
Purification in Alicyclobacillus acidocaldarius: affinity chromatography [Morana 2008]
Names used in Alicyclobacillus acidocaldarius: CelG [Morana 2008]; thermoacidophilic cellulase [Morana 2008]

Protein in Bacillus subtilis: studied in [Deka 2013]
Substrates and products in Bacillus subtilis: (carboxymethyl)cellulose + H2O -> ? [Deka 2013]; beta-glucan + H2O -> ? [Deka 2013]; hydroxyethylcellulose + H2O -> ? [Deka 2013]; laminarin + H2O -> ? [Deka 2013]; lichenan + H2O -> ? [Deka 2013]; the enzyme shows negligible activity with crystalline substrate such as Avicel and filter paper [Deka 2013]; steam-exploded bagasse + H2O -> ? [Deka 2013]
Subunits in Bacillus subtilis: x * 30000, SDS-PAGE [Deka 2013]
Molecular weight in Bacillus subtilis: 30000 Da (x * 30000, SDS-PAGE) [Deka 2013]
pH optimum in Bacillus subtilis: 9.2 [Deka 2013]
Temperature optimum in Bacillus subtilis: 45 °C [Deka 2013]
pH stability in Bacillus subtilis: 6-12 (the enzyme is stable in the pH range 6-10 and retains 70% activity at pH 12.0) [Deka 2013]
Thermal stability in Bacillus subtilis: 20-60 °C (the enzyme is stable in temperature range of 20°C to 45°C and retains more than 50% activity at 60°C for 30 min) [Deka 2013]
Purification in Bacillus subtilis: DEAE-Sepharose column chromatography [Deka 2013]
Names used in Bacillus subtilis: CMCase [Deka 2013]

Protein in Escherichia coli: studied in [Kang 2019]
Substrates and products in Escherichia coli: (carboxymethyl)cellulose + H2O -> (carboxymethyl)cellulose with endohydrolysed (1->4)-beta-D-glucosidic linkages [Kang 2019]; avicel + H2O -> ? (29.8% of the activity with (carboxymethyl)cellulose) [Kang 2019]; filter paper + H2O -> ? (19.5% of the activity with (carboxymethyl)cellulose) [Kang 2019]; no substrates: cellobiose, 4-nitrophenyl-beta-D-glucopyranoside [Kang 2019]; pullulan + H2O -> ? (7.2% of the activity with (carboxymethyl)cellulose) [Kang 2019]; xylan + H2O -> ? (6.8% of the activity with (carboxymethyl)cellulose) [Kang 2019]
Metals and ions in Escherichia coli: Co2+ (activating up to 100 mM) [Kang 2019]
Inhibitors (-) in Escherichia coli: Mn2+ (5 mM, 39.6% residual activity) [Kang 2019]
KM in Escherichia coli: for (carboxymethyl)cellulose (Km value 9.3 g/l, pH 5.0, 50°C) [Kang 2019]
Specific activity in Escherichia coli: 1718 µmol/min/mg (pH 5.0, 50°C) [Kang 2019]
Subunits in Escherichia coli: x * 56260, calculated from sequence, His-tagged recombinant protein [Kang 2019]
pH optimum in Escherichia coli: 5 [Kang 2019]
Temperature optimum in Escherichia coli: 50 °C [Kang 2019]
Names used in Escherichia coli: CMCase [Kang 2019]

Protein in Acetivibrio thermocellus: studied in [Bhat 1994]
Natural substrates and products in Acetivibrio thermocellus: (carboxymethyl)cellulose + H2O -> (carboxymethyl)cellulose with endohydrolysed (1->4)-beta-D-glucosidic linkages [Bhat 1994]
Substrates and products in Acetivibrio thermocellus: 4-methylumbelliferyl cellopentaoside + H2O -> cellotetraose + 4-methylumbelliferyl beta-D-glucopyranoside [Bhat 1994]; 4-methylumbelliferyl cellotetraoside + H2O -> cellotriose + 4-methylumbelliferyl beta-D-glucopyranoside [Bhat 1994]; 4-methylumbelliferyl cellotrioside + H2O -> cellobiose + 4-methylumbelliferyl beta-D-glucopyranoside [Bhat 1994]; avicel + H2O -> ? [Bhat 1994]; H3PO4 -swollen cellulose + H2O -> ? [Bhat 1994]; no activity with cellotriose and 4-methylumbelliferyl beta-D-glucopyranoside [Bhat 1994]; the enzyme is specific for internal glycosidic bonds [Bhat 1994]
Subunits in Acetivibrio thermocellus: x * 60500, SDS-PAGE [Bhat 1994]
Molecular weight in Acetivibrio thermocellus: 60500 Da (x * 60500, SDS-PAGE) [Bhat 1994]
Names used in Acetivibrio thermocellus: CMCase [Bhat 1994]

Protein in Pseudomonas poae: studied in [Abada 2018]
Natural substrates and products in Pseudomonas poae: (carboxymethyl)cellulose + H2O -> ? [Abada 2018]
Substrates and products in Pseudomonas poae: castor oil bean seed cake + H2O -> ? [Abada 2018]
Subunits in Pseudomonas poae: x * 88000, SDS-PAGE [Abada 2018]
pH optimum in Pseudomonas poae: 7 [Abada 2018]
Temperature optimum in Pseudomonas poae: 30 °C [Abada 2018]
Purification in Pseudomonas poae: ammonium sulfate precipitation and Sephadex G-200 gel filtration [Abada 2018]
Names used in Pseudomonas poae: CMCase [Abada 2018]

Protein in Bacillus velezensis Y37: studied in [Duman 2016]
Substrates and products in Bacillus velezensis Y37: (carboxymethyl)cellulose + H2O -> ? [Duman 2016]; filter paper + H2O -> ? [Duman 2016]; glucan + H2O -> ? (highest activity) [Duman 2016]; laminarin + H2O -> ? [Duman 2016]; no activity with 2-nitrophenyl beta -D-galactopyranoside [Duman 2016]

Protein in Lysobacter enzymogenes: studied in [Saraihom 2016]
Natural substrates and products in Lysobacter enzymogenes: (carboxymethyl)cellulose + H2O -> ? [Saraihom 2016]
Subunits in Lysobacter enzymogenes: x * 41000, SDS-PAGE [Saraihom 2016]
Purification in Lysobacter enzymogenes: ammonium sulfate precipitation, HiTrap phenyl column chromatography, and HiTrap HP column chromatography [Saraihom 2016]
Names used in Lysobacter enzymogenes: CMCase [Saraihom 2016]

Protein in Alicyclobacillus acidocaldarius ATCC 27009: ATCC27009 [Morana 2008]
Natural substrates and products in Alicyclobacillus acidocaldarius ATCC 27009: (carboxymethyl)cellulose + H2O -> (carboxymethyl)cellulose with endohydrolysed (1->4)-beta-D-glucosidic linkages (specific substrate) [Morana 2008]
Substrates and products in Alicyclobacillus acidocaldarius ATCC 27009: carboxymethylcellulose + H2O -> ? (enzyme is specific for carboxymethylcellulose) [Morana 2008]; remazol brilliant blue R-carboxymethylcellulose + H2O -> ? [Morana 2008]

Protein in Alicyclobacillus acidocaldarius ATCC27009: studied in [Morana 2008]
Natural substrates and products in Alicyclobacillus acidocaldarius ATCC27009: (carboxymethyl)cellulose + H2O -> (carboxymethyl)cellulose with endohydrolysed (1->4)-beta-D-glucosidic linkages (specific substrate) [Morana 2008]
Substrates and products in Alicyclobacillus acidocaldarius ATCC27009: carboxymethylcellulose + H2O -> ? (enzyme is specific for carboxymethylcellulose) [Morana 2008]; remazol brilliant blue R-carboxymethylcellulose + H2O -> ? [Morana 2008]

Protein in Pseudomonas poae AB3: studied in [Abada 2018]
Natural substrates and products in Pseudomonas poae AB3: (carboxymethyl)cellulose + H2O -> ? [Abada 2018]
Substrates and products in Pseudomonas poae AB3: castor oil bean seed cake + H2O -> ? [Abada 2018]

Protein in Thermoascus aurantiacus IFO 9748: eg1 (Q96UI5) [Srikrishnan 2012]
Substrates and products in Thermoascus aurantiacus IFO 9748: carboxymethyl cellulose + H2O -> carboxymethyl cellulose with endohydrolysed (1->4)-beta-D-glucosidic linkages [Srikrishnan 2012]

Protein in Lysobacter enzymogenes 521: studied in [Saraihom 2016]
Natural substrates and products in Lysobacter enzymogenes 521: (carboxymethyl)cellulose + H2O -> ? [Saraihom 2016]

Protein in Bacillus velezensis A-68: studied in [Kim 2016, Kim 2017]
Natural substrates and products in Bacillus velezensis A-68: (carboxymethyl)cellulose + H2O -> ? [Kim 2016, Kim 2017]

Protein in Bacillus subtilis AS3: studied in [Deka 2013]

Protein in Thermoascus aurantiacus a-131f: studied in [Kawamori 1987]

References:
[Morana 2008] Morana, A.; Esposito, A.; Maurelli, L.; Ruggiero, G.; Ionata, E.; Rossi, M.; La Cara, F. A novel thermoacidophilic cellulase from Alicyclobacillus acidocaldarius (2008), Protein Pept. Lett., 15, 1017-1021.
[Deka 2013] Deka, D.; Jawed, M.; Goyal, A. Purification and characterization of an alkaline cellulase produced by Bacillus subtilis (AS3) (2013), Prep. Biochem. Biotechnol., 43, 256-270.
[Bhat 1994] Bhat, S.; Goodenough, P.W.; Bhat, M.K.; Owen, E. Isolation of four major subunits from Clostridium thermocellum cellulosome and their synergism in the hydrolysis of crystalline cellulose (1994), Int. J. Biol. Macromol., 16, 335-342.
[Kawamori 1987] Kawamori, M.; Takayama, K.; Takasawa, S. Production of cellulases by a thermophilic fungus, Thermoascus aurantiacus a-131f (1987), Agric. Biol. Chem., 51, 647-654 .
[Srikrishnan 2012] Srikrishnan, S.; Randall, A.; Baldi, P.; Da Silva, N.A. Rationally selected single-site mutants of the Thermoascus aurantiacus endoglucanase increase hydrolytic activity on cellulosic substrates (2012), Biotechnol. Bioeng., 109, 1595-1599 .
[Saraihom 2016] Saraihom, S.; Kobayashi, D.; Lotrakul, P.; Prasongsuk, S.; Eveleigh, D.; Punnapayak, H. First report of a tropical Lysobacter enzymogenes producing bifunctional endoglucanase activity towards carboxymethylcellulose and chitosan (2016), Ann. Microbiol., 66, 907-919 .
[Kim 2016] Kim, M.; Kang, D.; Lee, J. Construction of a recombinant Escherichia coli JM109/A-68 for production of carboxymethylcellulase and comparison of its production with its wild type, Bacillus velezensis A-68 in a pilot-scale bioreactor (2016), Biotechnol. Bioprocess Eng., 21, 601-611 .
[Kim 2017] Kim, M.; Gao, W.; Chung, C.; Lee, J. Comparison of optimal conditions for mass production of carboxymethylcellulase by Escherichia coli JM109/A-68 with other recombinants in pilot-scale bioreactor (2017), Biotechnol. Bioprocess Eng., 22, 142-149 .
[Abada 2018] Abada, E.; Al-Fifi, Z.; Osman, M. Bioethanol production with carboxymethylcellulase of Pseudomonas poae using castor bean (Ricinus communis L.) cake (2018), Saudi J. Biol. Sci., 26, 866-871.
[Duman 2016] Duman, Y.; Yuzugullu Karakus, Y.; Sertel, A.; Polat, F. Production, purification, and characterization of a thermo-alkali stable and metal-tolerant carboxymethylcellulase from newly isolated Bacillus methylotrophicus Y37 (2016), Turk. J. Chem., 40, 802-815 .
[Kang 2019] Kang, D.U.; Lee, Y.S.; Lee, J.W. Construction of Escherichia coli BL21/A-53 producing histidine-tagged carboxymethylcellulase and comparison of its characteristics with CMCase without histidine-tag (2019), Prep. Biochem. Biotechnol., 49, 167-175 .